MNXR96780: Cardiolipin hydrolase (periplasm, n-C18:1)

Reaction: Phosphatidylglycerol (dioctadec-11-enoyl, n-C18:1) (MNXM731815) + 1,2-dioctadec-11-enoyl-sn-glycerol 3-phosphate (MNXM90511) = Cardiolipin (tetraoctadec-11-enoyl, n-C18:1) (MNXM736311) + H2O (WATER)
Mass and charge balanced.
Compounds:
- Phosphatidylglycerol (dioctadec-11-enoyl, n-C18:1) (MNXM731815; biggM:pg181), C42H78O10P, charge -1, SMILES CCCCCCC=CCCCCCCCCCC(=O)OCC(COP(=O)([O-])OCC(O)CO)OC(=O)CCCCCCCCCC=CCCCCCC
- 1,2-dioctadec-11-enoyl-sn-glycerol 3-phosphate (MNXM90511; biggM:pa181), C39H72O8P, charge -1, SMILES CCCCCCC=CCCCCCCCCCC(=O)OCC(COP(=O)([O-])O)OC(=O)CCCCCCCCCC=CCCCCCC
- Cardiolipin (tetraoctadec-11-enoyl, n-C18:1) (MNXM736311; biggM:clpn181), C81H148O17P2, charge -2, SMILES CCCCCCC=CCCCCCCCCCC(=O)OCC(COP(=O)([O-])OCC(O)COP(=O)([O-])OCC(COC(=O)CCCCCCCCCC=CCCCCCC)OC(=O)CCCCCCCCCC=CCCCCCC)OC(=O)CCCCCCCCCC=CCCCCCC
- H2O (WATER; mnx:WATER), H2O, charge 0, SMILES [H]O[H]

The same reaction in each source database:
- BiGG CLPNH181pp (Cardiolipin hydrolase (periplasm, n-C18:1)): H+ + 1,2-dioctadec-11-enoyl-sn-glycerol 3-phosphate + Phosphatidylglycerol (dioctadec-11-enoyl, n-C18:1) = Cardiolipin (tetraoctadec-11-enoyl, n-C18:1) + H2O H2O
